PNS1 (SGD:S000005687)
Organism: Saccharomyces cerevisiae S288C
Type: Gene Ontology causal activity model

Annotated activities:
- PNS1 has no recorded molecular function [GO_REF:0000015]
- PNS1 has no recorded biological process [GO_REF:0000015]
Other statements:
- PNS1 (located in cell periphery) [PMID 26928762]
- PNS1 (located in plasma membrane) [PMID 16622836]